Type: synthetic organic

Targets:
aurora kinase A [AURKA] (inhibitor, inhibition; pKd 7.0; human; PMID 20814247)
fms related receptor tyrosine kinase 1 [FLT1] (inhibitor, inhibition; pKd 8.1; human; PMID 20814247)
fms related receptor tyrosine kinase 3 [FLT3] (inhibitor, inhibition; pKd 8.0; human; PMID 20814247)
Janus kinase 2 [JAK2] (inhibitor, inhibition; pKd 7.5; human; PMID 20814247)
kinase insert domain receptor [KDR] (inhibitor, inhibition; pKd 7.8; human; PMID 20814247)
KIT proto-oncogene, receptor tyrosine kinase [KIT] (inhibitor, inhibition; pKd 7.6; human; PMID 20814247)
polo like kinase 4 [PLK4] (inhibitor, inhibition; pKd 8.0; human; PMID 20814247)
ret proto-oncogene [RET] (inhibitor, inhibition; pKd 7.7; human; PMID 20814247)

Ligand: RG-1530